MNXR192729: reaction in the MetaNetX namespace

Reaction: Aryl-carrier protein + N(1)-(3,4-dihydroxybenzoyl)-N(8),N'(8)-citryl-bis(spermidine) = 3,4-Dihydroxybenzoyl-[aryl-carrier protein] + N(8),N'(8)-citryl-bis(spermidine)
Not balanced or not checked.

The same reaction in each source database:
- KEGG R12600: N8,N'8-Citryl-bis(spermidine) + 3,4-Dihydroxybenzoyl-[aryl-carrier protein] <=> N1-(3,4-Dihydroxybenzoyl)-N8,N'8-citryl-bis(spermidine) + Aryl-carrier protein
